# SUGP1
Organism: Homo sapiens
Identifier: Q8IWZ8
Protein name: SURP and G-patch domain-containing protein 1

Regulation collected from pathway and interaction resources:
1. E2F4 (Transcription factor E2F4) regulates transcription of SUGP1 [HTRIdb; PMID 17531812]
2. Binding partners, no direction known: DHX15 [HINT, Lit-BM-17; PMID 36459648, 22365833]; RBM17 [HINT, IntAct, Lit-BM-17; PMID 35271311, 22365833]; SNRPB2 [HINT, Lit-BM-17; PMID 33961781, 22365833]; U2AF2 [IntAct, Lit-BM-17, SPIKE; PMID 21988832, 22365833, 16713569]

Intercellular roles and location: intracellular